# GcvA regulon

Organism: Klebsiella pneumoniae subsp. pneumoniae MGH 78578
Source: RegPrecise 3
Regulator type: Transcription factor
Regulation mode: dual
Size: 4 genes in 2 operons
Method: comparative genomics reconstruction; positions are relative to the first gene's start codon

Regulated operons:
- gcvT-gcvH-gcvP. Sites: TTGAAATATTCTAAT at -372 (score 5.2); ATTAGATTTATTAAT at -340 (score 4.8). Genes: gcvT (KPN_03341): Aminomethyltransferase (glycine cleavage system T protein) (EC 2.1.2.10); gcvH (KPN_03340): Glycine cleavage system H protein; gcvP (KPN_03339): Glycine dehydrogenase [decarboxylating] (glycine cleavage system P protein) (EC 1.4.4.2).
- gcvA. Site: ATAAAAAAAACTAAT at -72 (score 5.4). Genes: gcvA (KPN_03159): Glycine cleavage system transcriptional activator GcvA.

Biological process: Glycine metabolism
Effector: Glycine
Regulator family: LysR
Regulator locus tag: KPN_03159
Regulog: GcvA - Enterobacteriales
